TLK1 (tousled-like kinase 1)
Signalling relations curated in SPIKE. Organism: Homo sapiens.

- Upstream: CHEK1 inhibits (-) TLK1 by phosphorylation [Dai 2010, PMID 20068082] [Groth 2003, PMID 12660173] [Krause 2003, PMID 12955071]
- Interacts with: YWHAE (Y2H) [PMID 20936779]; ASF1A (IP) [PMID 16189514]; TLK1 (Y2H) [PMID 16189514]; TLK1 (Y2H) [PMID 16189514]; ASF1B (Y2H) [PMID 17145710, 17353931]; SNAP23 [PMID 10588641]